Target: GSAP
Organism: Homo sapiens
Identifier: A4D1B5
Protein name: Gamma-secretase-activating protein

Regulation collected from pathway and interaction resources:
1. AR (Androgen receptor) regulates transcription of GSAP [HTRIdb; PMID 20610535]
2. hsa-miR-29a-5p targets the mRNA of GSAP [miRTarBase; PMID 33945189]

Intercellular roles and location: intracellular